# Glucagon-like peptide 1
KEGG compound C16048
Also called: GLP-1

Properties
- Sequence: His Asp Glu Phe Glu Arg His Ala Glu Gly Thr Phe Thr Ser Asp Val Ser Ser Tyr Leu Glu Gly Gln Ala Ala Lys Glu Phe Ile Ala Trp Leu Val Lys Gly Arg Gly
- Type: Peptide
- Organism: Homo sapiens

Pathways
- Hormone signaling (map04081)

Classification
- Compounds with biological roles > Hormones and transmitters > Peptide hormones > Incretin
- Bioactive peptides > Pancreatic peptides > Glucagon

Cross-references
- PubChem: 47205358
- NIKKAJI: J2.796.879A
